DPPA3P2 (Homo sapiens): relations recorded in Comparative Toxicogenomics Database

DPPA3P2 is affected by Resveratrol [PMID 23557933]; valproic acid [PMID 29154799].